Pathway figure: The signaling pathway of ApNHE3 activation upon oocyte spawning
Paper: Regulation of Intracellular pH by p90Rsk-dependent Activation of an Na+/H+ Exchanger in Starfish Oocytes. Kaori Harada, et al. J Biol Chem. 2010 Jul 30;285(31):24044-24054. PMC2911288, F8
Possible Homo sapiens genes, matched automatically to the figure's text: RPS6KA1, PIK3CB, PIK3CA, PIK3R6, PIK3R3, PIK3CD, MAPK11, MAPK13, RPS6KA5, PIK3R4, MOS, MSLN, MAPK9, MAPK10, MAPK12, MAPK8, PIK3CG, AKT3, RPS6KA2, MAP2K2, RPS6KA4, RPS6KA6, RPS6KA3, MAPK14, GNAT3, RPS6KB2, MAP2K1, GNAT1, PIK3R5, AKT1, GNAO1, AKT2, GNAI2, MAPK3, MAPK1, RPS6KB1, GNAI1, GNAI3, GNAT2, GNAZ

Caption: Model for the signaling pathway of ApNHE3 activation upon oocyte spawning. Upon stimulation with 1-MeAde, prophase-arrested ovarian oocytes resume meiosis and arrest at metaphase of meiosis I. Starfish NHE (ApNHE3) is up-regulated downstream of PI3K (arrow marked with ①) within 10 min of hormone treatment. The active state of ApNHE3 is maintained until or even after spawning, however, cytoplasmic alkalization of MI-arrested ovarian oocytes is impaired (<7.0) presumably by acidic pH of ovarian fluid (∼5.8) and also by an unknown mechanism. Once released into seawater, MI-arrested oocytes resume and complete meiosis. Upon spawning, a prominent increase of pHi (∼7.4) is driven cooperatively by NHE and extracellular alkalization (pH 8.0). Shortly after spawning, MAPK is activated, which stimulates p90Rsk activation. Active p90Rsk then phosphorylates ApNHE3 (arrow marked with ②) to sustain elevated pHi homeostasis during GI-phase. MAPK continues to be active for ∼8 h after hormone treatment, and becomes inactivated spontaneously. Accordingly, dephosphorylation of ApNHE3 and a decrease of pHi occur simultaneously, followed by onset of membrane blebbing, an initial phase of apoptosis.
